Ortholog: cytokine receptor domeless
KEGG ortholog K19599
Symbol: DOME

Pathways
- JAK-STAT signaling pathway (map04630)

Genes in model organisms
- Drosophila melanogaster (fruit fly): dome

References
- Brown S et al. Identification of the first invertebrate interleukin JAK/STAT receptor, the Drosophila gene domeless. Curr Biol 11:1700-5 (2001) PMID:11696329
- Ghiglione C et al. The Drosophila cytokine receptor Domeless controls border cell migration and epithelial polarization during oogenesis. Development 129:5437-47 (2002) PMID:12403714
